SOA1 (SGD:S000001428)
Organism: Saccharomyces cerevisiae S288C
Type: Gene Ontology causal activity model

Annotated activities:
- SOA1 acts in sulfur compound transport (primary input sulfoacetic acid) [PMID 28165463]
- SOA1 acts in sulfur compound transport (primary input L-cysteic acid) [PMID 28165463]
- SOA1 acts in sulfur compound transport (primary input taurine) [PMID 28165463]
- SOA1 acts in sulfite transmembrane transport [PMID 28165463]
- SOA1 acts in sulfur compound transport (primary input isethionate) [PMID 28165463]
- SOA1 acts in sulfate transmembrane transport [PMID 28165463]
- SOA1 has sulfate transmembrane transporter activity [PMID 28165463]
- SOA1 has sulfur compound transmembrane transporter activity; primary input isethionate [PMID 28165463]
- SOA1 has sulfur compound transmembrane transporter activity; primary input taurine [PMID 28165463]
Other statements:
- SOA1 (located in cell periphery) [PMID 26928762]
- SOA1 (located in fungal-type vacuole) [PMID 26928762]